MNXR132090: palmitoyl-CoA hydrolase

Reaction: (9Z)-octadecenoate (MNXM1364393) + CoA (MNXM727276) = 9-cis-Oleoyl-CoA (MNXM166719) + H2O (WATER)
Not balanced or not checked.
Compounds:
- (9Z)-octadecenoate (MNXM1364393; chebi:30823), C18H33O2, charge -1, SMILES CCCCCCCC/C=C\CCCCCCCC(=O)[O-]
- CoA (MNXM727276; chebi:57287), C21H32N7O16P3S, charge -4, SMILES CC(C)(COP(=O)([O-])OP(=O)([O-])OC[C@H]1O[C@@H](N2C=NC3=C2N=CN=C3N)[C@H](O)[C@@H]1OP(=O)([O-])[O-])[C@@H](O)C(=O)NCCC(=O)NCCS
- 9-cis-Oleoyl-CoA (MNXM166719; sabiorkM:28898)
- H2O (WATER; mnx:WATER), H2O, charge 0, SMILES [H]O[H]
EC numbers: 3.1.2.2 (palmitoyl-CoA hydrolase)

The same reaction in each source database:
- SABIO-RK 13507: H2O + 9-cis-Oleoyl-CoA = Coenzyme A + cis-Oleic acid
